Insulin receptor signaling pathways
Insulin Resistance and the Polycystic Ovary Syndrome Revisited: An Update on Mechanisms and Implications. Evanthia Diamanti-Kandarakis, et al. Endocr Rev.  December 1, 2012;33(6):981-1030. PMC5393155, F10

Insulin receptor signaling pathways. The insulin receptor is a heterotetramer consisting of two α, β dimers linked by disulfide bonds. The α-subunit contains the ligand binding domain, and the β-subunit contains a ligand-activated tyrosine kinase. Tyrosine autophosphorylation increases the receptor's intrinsic tyrosine kinase activity, whereas serine phosphorylation inhibits it. The tyrosine-phosphorylated insulin receptor phosphorylates intracellular substrates, such as IRS 1–4, Shc, and APS, initiating signal transduction pathways mediating the pleiotropic actions of insulin. The major pathway for the metabolic actions of insulin is mediated through activation of PI3-K and Akt/PKB, resulting in the translocation for the insulin responsive glucose transporter, GLUT4, from intracellular vesicles to the plasma membrane. Insulin activation of PI3-K and Akt/PKB also leads to serine phosphorylation of GSK3, resulting in inhibition of its kinase activity. The inhibition of GSK3 results in dephosphorylation of glycogen synthase increasing glycogen synthesis. The Ras-ERK/MAPK pathway regulates gene expression. Insulin modulates protein synthesis and degradation via mTOR, which is activated via PI3-K and Akt/PKB. The mTOR pathway is also important in nutrient sensing. Insulin-stimulated inhibition of GSK3 via PI3-K and Akt/PKB also results in dephosphorylation of eIF2B increasing protein synthesis. Insulin signaling can be terminated by dephosphorylation of the receptor by tyrosine phosphatases, such as PTP1B, or dephosphorylation of PI3-K by PTEN. Serine phosphorylation of the insulin receptor and IRSs can also decrease insulin signaling and may be mediated by serine kinases in the insulin signaling pathway providing a feedback mechanism to terminate insulin action. There is a post-binding defect in insulin signaling in PCOS affecting metabolic but not mitogenic pathways (see for details). The signaling steps that are compromised in PCOS are circled with a dotted line. Signaling steps downstream of these abnormalities may also be compromised. SOS, Son-of-sevenless. This figure is used with the permission of Andrea Dunaif.

Candidate Homo sapiens genes, from OCR of the figure and alias matching: IRS1, PTEN, MTOR, ELF4
